Regulog: serC - Rhodobacterales
Species: Rhodobacterales
Database: RegPrecise 3
Biological process: Serine biosynthesis
Regulator family: RF00517
Regulator type: RNA regulatory element
Genomes: Silicibacter TM1040 (2 genes); Sulfitobacter sp. EE-36 (2 genes); Roseovarius nubinhibens ISM (2 genes); Hyphomonas neptunium ATCC 15444 (1 genes); Silicibacter pomeroyi DSS-3 (2 genes); Oceanicola batsensis HTCC2597 (2 genes); Rhodobacter sphaeroides 2.4.1 (2 genes); Jannaschia sp. CCS1 (2 genes); Loktanella vestfoldensis SKA53 (2 genes); Oceanicola granulosus HTCC2516 (2 genes); Roseobacter sp. MED193 (2 genes); Roseovarius sp. 217 (2 genes); Rhodobacterales bacterium HTCC2654 (2 genes); Paracoccus denitrificans PD1222 (2 genes)

Regulated gene orthologs, most conserved first:
- serC (Phosphoserine aminotransferase (EC 2.6.1.52)): 14 of 14 genomes (TM1040_3020, EE36_05463, ISM_10531, HNE_3128, SPO3354, OB2597_14536, RSP_1351, Jann_0260, SKA53_10289, OG2516_09740, MED193_13323, ROS217_08825, RB2654_11979, Pden_0813)
- serA (D-3-phosphoglycerate dehydrogenase (EC 1.1.1.95)): 13 of 14 genomes (TM1040_3021, EE36_05468, ISM_10526, SPO3355, OB2597_14531, RSP_1352, Jann_0261, SKA53_10294, OG2516_09730, MED193_13318, ROS217_08815, RB2654_11984, Pden_0814)
